A biotransformation pathway from the EAWAG-BBD package
g-Hexachlorocyclohexane (g-HCH, BHC, lindane) is a halogenated organic insecticide that has been used worldwide for agriculture and public health. Because of its high toxicity and persistence in soil, the use of g-HCH has been prohibited in many countries. g-HCH is degraded rapidly under anaerobic conditions, but is considered extremely persistent in upland soil. Sphingomonas (formerly Pseudomonas) paucimobilis SS86 was isolated from an upland experimental field to which g-HCH was applied once a year for twelve years. The mutant of the strain SS86, named UT26, has nalidixic acid resistance as a genetic marker and utilizes g-HCH as a sole source of carbon and energy under aerobic conditions. The genes and enzymes involved in the g-HCH degradation pathway of S. paucimobilis UT26 have been investigated (Imai et al., 1991; Nagata et al., 1999, J. Ind. Microbiol. Biotechnol. 23: 380-390). The cyanobacteria Anabeana sp. PCC7120 and Nostoc ellipsosporum have also been shown to metabolize lindane. A mixture of 1,2,4- and 1,2,3-trichlorobenzenes is produced ([http://www.ncbi.nlm.nih.gov/pubmed/7534052|Kuritz and Wolk, 1995]). The absolute configuration of 2,4,5-Trichloro-2,5-cyclohexadiene-1-ol and 2,5-Dichloro-2,5-cyclohexadiene-1,4-diol have not yet been determined. The biodegradation pathway for beta-hexachlorocyclohexane is found elsewhere.

Pathway: gamma-1,2,3,4,5,6-Hexachlorocyclohexane (enviPath, EAWAG-BBD).